Extrinsic and intrinsic signaling of BCR signaling activates NFKB in B-cell malignancies
NF-κB Signaling Pathway and its Potential as a Target for Therapy in Lymphoid Neoplasms. Li Yu, et al. Blood Rev. ;31(2):77-92. PMC5382109, F5

Extrinsic and intrinsic signaling of BCR signaling activates NF-κB in B-cell malignancies. a, In ABC-DLBCL, ITAM, CARD11, and MYD88 independence of BCR. b, In CLL, L265 MYD88 mutation and RelB activation. c, In MALT, overexpression of BCL10 or MALT1 fusion protein. d, In HL, EBV, CD30 and Notch1.

Text mining of the figure suggests these Homo sapiens genes: BCR, BCL10, MYD88, CARD11, MALT1, RELB
